Koduru2022 - Lactococcus lactis subsp. cremoris MG1363 (BioModels MODEL2210190011): Phenylalanine, tyrosine and tryptophan biosynthesis
Organism: Lactococcus lactis
33 reactions and 26 genes.

1. 3 deoxy D arabino heptulosonate 7 phosphate synthetase (DDPA), EC 2.5.1.54
   D Erythrose 4 phosphate + H2O + Phosphoenolpyruvate -> 2 Dehydro 3 deoxy D arabino heptonate 7 phosphate + Phosphate  (cytosol)
   Genes: COBRAProtein162 or COBRAProtein163

2. 3 dehydroquinate synthase (DHQS), EC 4.2.3.4
   2 Dehydro 3 deoxy D arabino heptonate 7 phosphate -> 3_Dehydroquinate + Phosphate  (cytosol)
   Genes: COBRAProtein194

3. 3 dehydroquinate dehydratase (DHQD), EC 4.2.1.10
   3_Dehydroquinate <-> 3_Dehydroshikimate + H2O  (cytosol)
   Genes: COBRAProtein192 or COBRAProtein193

4. shikimate dehdrogenase (SHK3D), EC 1.1.1.25
   3_Dehydroshikimate + H + Nicotinamide adenine dinucleotide phosphate reduced -> NADP+ + Shikimate  (cytosol)
   Genes: COBRAProtein509

5. shikimate kinase (SHKK), EC 2.7.1.71
   ATP + Shikimate -> ADP + H + Shikimate 5 phosphate  (cytosol)
   Genes: COBRAProtein510

6. 3 phosphoshikimate 1 carboxyvinyltransferase (PSCVT), EC 2.5.1.19
   Phosphoenolpyruvate + Shikimate 5 phosphate <-> 5 O 1 Carboxyvinyl 3 phosphoshikimate + Phosphate  (cytosol)
   Genes: COBRAProtein471

7. chorismate synthase (CHORS), EC 4.2.3.5
   5 O 1 Carboxyvinyl 3 phosphoshikimate -> Chorismate + Phosphate  (cytosol)
   Genes: COBRAProtein134

8. anthranilate synthase (ANS1), EC 4.1.3.27
   Chorismate + L_Glutamine -> Anthranilate + L_Glutamate + H + Pyruvate  (cytosol)
   Genes: COBRAProtein77 and COBRAProtein78

9. anthranilate phosphoribosyltransferase (ANPRT), EC 2.4.2.18
   Anthranilate + 5 Phospho alpha D ribose 1 diphosphate -> Diphosphate + N 5 Phospho D ribosyl anthranilate  (cytosol)
   Genes: COBRAProtein76

10. phosphoribosylanthranilate isomerase (PRAI), EC 5.3.1.24
   N 5 Phospho D ribosyl anthranilate <-> 1 2 Carboxyphenylamino 1 deoxy D ribulose 5 phosphate  (cytosol)
   Genes: COBRAProtein644

11. indole 3 glycerol phosphate synthase (IGPS), EC 4.1.1.48
   1 2 Carboxyphenylamino 1 deoxy D ribulose 5 phosphate + H -> C 3 Indolyl glycerol 3 phosphate + CO2 + H2O  (cytosol)
   Genes: COBRAProtein323

12. indole-3-glycerol-phosphate lyase (TRPS3), EC 4.2.1.20
   C 3 Indolyl glycerol 3 phosphate <-> Glyceraldehyde 3 phosphate + Indole  (cytosol)
   Genes: COBRAProtein536 and COBRAProtein537

13. tryptophan synthase indole (TRPS2), EC 4.2.1.20
   Indole + L_Serine -> H2O + L_Tryptophan  (cytosol)
   Genes: COBRAProtein536 and COBRAProtein537

14. aromatic amino acid aminotransferase phenylalanine (PHETA4), EC 2.6.1.58
   Indolepyruvate + L_Phenylalanine <-> Phenylpyruvate + L_Tryptophan  (cytosol)
   Genes: COBRAProtein62 or COBRAProtein64 or COBRAProtein63

15. aspartate transaminase (PHETA), EC 2.6.1.58
   2_Oxoglutarate + L_Phenylalanine <-> L_Glutamate + Phenylpyruvate  (cytosol)
   Genes: COBRAProtein62 or COBRAProtein64 or COBRAProtein63

16. aspartate transaminase (TYRTA), EC 2.6.1.5
   2_Oxoglutarate + L_Tyrosine <-> 3 4 Hydroxyphenyl pyruvate + L_Glutamate  (cytosol)
   Genes: COBRAProtein62 or COBRAProtein64 or COBRAProtein63

17. aromatic amino acid aminotransferase tyrosine (TYRTA2), EC 2.6.1.5
   4 Methyl 2 oxopentanoate + L_Tyrosine <-> 3 4 Hydroxyphenyl pyruvate + L_Leucine  (cytosol)
   Genes: COBRAProtein62 or COBRAProtein64 or COBRAProtein63

18. aromatic amino acid aminotransferase tyrosine (TYRTA3), EC 2.6.1.5
   S 3 Methyl 2 oxopentanoate + L_Tyrosine <-> 3 4 Hydroxyphenyl pyruvate + L_Isoleucine  (cytosol)
   Genes: COBRAProtein62 or COBRAProtein64 or COBRAProtein63

19. aromatic amino acid aminotransferase tyrosine (TYRTA5), EC 2.6.1.5
   Phenylpyruvate + L_Tyrosine <-> 3 4 Hydroxyphenyl pyruvate + L_Phenylalanine  (cytosol)
   Genes: COBRAProtein62 or COBRAProtein64 or COBRAProtein63

20. aromatic amino acid aminotransferase tyrosine (TYRTA4), EC 2.6.1.5
   Indolepyruvate + L_Tyrosine <-> 3 4 Hydroxyphenyl pyruvate + L_Tryptophan  (cytosol)
   Genes: COBRAProtein62 or COBRAProtein64 or COBRAProtein63

21. aromatic amino acid aminotransferase tryptophan (TRPTA2), EC 2.6.1.27
   4 Methyl 2 oxopentanoate + L_Tryptophan <-> Indolepyruvate + L_Leucine  (cytosol)
   Genes: COBRAProtein62 or COBRAProtein64 or COBRAProtein63

22. aromatic amino acid aminotransferase tryptophan (TRPTA3), EC 2.6.1.27
   S 3 Methyl 2 oxopentanoate + L_Tryptophan <-> L_Isoleucine + Indolepyruvate  (cytosol)
   Genes: COBRAProtein62 or COBRAProtein64 or COBRAProtein63

23. aromatic amino acid aminotransferase phenylalanine (PHETA3), EC 2.6.1.58
   S 3 Methyl 2 oxopentanoate + L_Phenylalanine <-> L_Isoleucine + Phenylpyruvate  (cytosol)
   Genes: COBRAProtein62 or COBRAProtein64 or COBRAProtein63

24. Phenylpyruvate decarboxylase (PHPDC), EC 4.1.1.43
   H + Phenylpyruvate -> CO2 + Phenylacetaldehyde  (cytosol)
   Genes: COBRAProtein442

25. phenylpyruvate oxidation chemical (PHPYROX)
   O2 + Phenylpyruvate -> Benzaldehyde + H + Oxalate  (cytosol)

26. aromatic amino acid aminotransferase phenylalanine (PHETA2), EC 2.6.1.58
   4 Methyl 2 oxopentanoate + L_Phenylalanine <-> L_Leucine + Phenylpyruvate  (cytosol)
   Genes: COBRAProtein62 or COBRAProtein64 or COBRAProtein63

27. aromatic amino acid aminotransferase (AAAAT), EC 2.6.1.57
   L_Glutamate + keto-Phenylpyruvate <-> 2_Oxoglutarate + L_Phenylalanine  (cytosol)
   Genes: COBRAProtein62 or COBRAProtein62

28. chorismate mutase (CHORM), EC 5.4.99.5
   Chorismate -> Prephenate  (cytosol)
   Genes: COBRAProtein133

29. prephenate dehydrogenase (PPND), EC 1.3.1.12
   NAD+ + Prephenate -> 3 4 Hydroxyphenyl pyruvate + CO2 + Nicotinamide adenine dinucleotide reduced  (cytosol)
   Genes: COBRAProtein458

30. prephenate dehydratase (PPHNDHT), EC 4.2.1.51
   H + Prephenate -> CO2 + H2O + Phenylpyruvate  (cytosol)
   Genes: COBRAProtein459

31. L arogenate 2 oxoglutarate aminotransferase (ARGNAT_L), EC 2.6.1.79
   L-Arogenate + Oxaloacetate <-> L_Aspartate + Prephenate  (cytosol)
   Genes: COBRAProtein62

32. shikimate dehdrogenase (SHK3D2), EC 1.1.1.282
   3_Dehydroshikimate + H + Nicotinamide adenine dinucleotide reduced -> NAD+ + Shikimate  (cytosol)
   Genes: COBRAProtein509

33. amidase (AMID3), EC 3.5.1.4
   H2O + (Indol-3-yl)acetamide <-> Indole-3-acetate + Ammonium  (cytosol)
   Genes: COBRAProtein389 or COBRAProtein390 or COBRAProtein391

Genes: COBRAProtein76, COBRAProtein77, COBRAProtein78, COBRAProtein62, COBRAProtein64, COBRAProtein63, COBRAProtein133, COBRAProtein134, COBRAProtein162, COBRAProtein163, COBRAProtein192, COBRAProtein193, COBRAProtein194, COBRAProtein323, COBRAProtein389, COBRAProtein390, COBRAProtein391, COBRAProtein442, COBRAProtein458, COBRAProtein459, COBRAProtein471, COBRAProtein509, COBRAProtein510, COBRAProtein536, COBRAProtein537, COBRAProtein644